Target: K2P9.1
Class: voltage-gated ion channel
Family: Two-pore domain potassium channels  (K2P)
Genes: human KCNK9; mouse Kcnk9; rat Kcnk9

Ligands:
Approved drug: halothane (activator, non-selective; human; studied at 1-5 mM; PMID 11886861)
ruthenium red (channel blocker; pIC50 6.2)
R-(+)-methanandamide (inhibitor; human; studied at 1-10 µM; PMID 10747866)
A-769662 (inhibitor, inhibition; pIC50 3.5; human; effective at 300 μM; PMID 39362502)
anandamide (inhibitor, non-selective; human; studied at 1-10 µM; PMID 10747866)
benzimidazole 991 (inhibitor, inhibition; human; effective concentration range 3-30 μM; PMID 39362502)
ruthenium red (inhibitor, non-selective; human)